16-Glucuronide-estriol (cpd03278) in ModelSEED biochemistry

formula C24H31O9, charge -1, mass 463.0; SMILES C[C@]12CC[C@@H]3c4ccc(O)cc4CC[C@H]3[C@@H]1C[C@@H](O[C@@H]1O[C@H](C(=O)[O-])[C@@H](O)[C@H](O)[C@H]1O)[C@@H]2O; InChIKey FQYGGFDZJFIDPU-JRSYHJKYSA-M

Synonyms: 16alpha,17beta-Estriol 16-(beta-D-glucuronide); 16alpha,17beta-estriol 16-O-(beta-D-glucuronate); 16alpha,17beta-estriol 16-O-(beta-D-glucuronide)(1-); 3,17beta-dihydroxyestra-1,3,5(10)-trien-16alpha-yl beta-D-glucopyranosiduronate

KEGG C05504; ChEBI 136650; BiGG estriolglc

Formed in:
- UDPglucuronate + Estriol <=> UDP + H+ + 16-Glucuronide-estriol (rxn03202, EC 2.4.1.17)
- Adenosine 3-5-bisphosphate + H+ + 16alpha,17beta-estriol 16-O-(3-sulfo-beta-D-glucuronate) => 3-phosphoadenylylsulfate + 16-Glucuronide-estriol (rxn56573)